OR6Y1
Organism: Homo sapiens
Identifier: Q8NGX8
Protein name: Olfactory receptor 6Y1

Regulation collected from pathway and interaction resources:
1. E2F4 (Transcription factor E2F4) regulates transcription of OR6Y1 [HTRIdb; PMID 17531812]

Intercellular roles and location: cell surface, plasma membrane, receptor, transmembrane